Pathway figure: Extracellular vesicle-mediated modulation of nuclear factor kappa B-light chain enhancer of activated B cells signaling pathway
Paper: Therapeutic applications of mesenchymal stem cell-derived extracellular vesicles in pain management: A narrative review of emerging evidence and future directions. Sara Akhtar Khan, et al. World J Stem Cells. 2026 Feb 26;18(2). PMC12968799, F1
Candidate Homo sapiens genes, from OCR of the figure and alias matching: MIR21, MIR146A, NFKB1, CHUK, IKBKB, IKBKG, IKBKE, TBK1, IL1A, IL1B, IL6, TNF

Caption: Schematic representation of extracellular vesicle-mediated modulation of nuclear factor kappa B-light chain enhancer of activated B cells signaling pathway. Under inflammatory stimulation, receptor activation triggers the inhibitor of kappa B (IκB) kinase complex, leading to IκB phosphorylation and degradation, allowing nuclear factor kappa B to translocate into the nucleus and induce the expression of pro-inflammatory cytokines. Extracellular vesicle-derived microRNAs inhibit IκB kinase activity, thus stabilizing IκB and suppressing nuclear factor kappa B activation and downstream cytokine release. This mechanism helps reduce microglial activation and mitigate neuroinflammation. NF-кB: Nuclear factor kappa B; IκB: Inhibitor of kappa B; IKK: Inhibitor of kappa B kinase; EVs: Extracellular vesicles; TNF: Tumor necrosis factor; IL: Interleukin
